Regulon: Fnr regulon
Organism: Shewanella oneidensis MR-1
Source: RegPrecise 3
Regulator type: Transcription factor
Size: 73 genes in 26 operons
Method: comparative genomics reconstruction; positions are relative to the first gene's start codon
Biological process: Anaerobic metabolism
Effector: Oxygen
Regulator family: CRP
Regulator locus tag: SO2356
Regulog: Fnr - Shewanellaceae

Regulated operons:
Operon ydhD
  Site: GTGATGTGAATCAT at -153 (score 4.5)
  ydhD (SO2880): Glutaredoxin-related protein
Operon mtrD-mtrE-mtrF
  Site: TTTACCTAGATCAA at -397 (score 4.2)
  mtrD (SO1782): Periplasmic decaheme cytochrome c, MtrD
  mtrE (SO1781): Outer membrane protein, MtrE
  mtrF (SO1780): Decaheme cytochrome c, MtrF
Operon cyaB
  Site: TTGATCCAGATCAC at -158 (score 4.6)
  cyaB (SO1329): Adenylate cyclase (EC 4.6.1.1)
Operon hupE
  Site: GTGATAAGGATCAA at -91 (score 4.2)
  hupE (SO4304): Predicted metal transporter
Operon fdhX2-fdhA2-fdhB2-fdhC2
  Site: CTGTTCTAGATCAA at -184 (score 4.3)
  fdhX2 (SO4512): Formate dehydrogenase, subunit or accessory protein
  fdhA2 (SO4513): Formate dehydrogenase, major subunit (EC 1.2.1.2)
  fdhB2 (SO4514): Formate dehydrogenase, iron-sulfur subunit (EC 1.2.1.2)
  fdhC2 (SO4515): Formate dehydrogenase, gamma subunit (EC 1.2.1.2)
Operon frdC1-frdA-frdB
  Site: TTGATCTAACTCAG at -105 (score 4.3)
  frdC1 (SO0397): Fumarate reductase, cytochrome b subunit
  frdA (SO0398): Fumarate reductase, flavoprotein subunit
  frdB (SO0399): Fumarate reductase, iron-sulfur protein (EC 1.3.99.1)
Operon fdhD-SO4502
  Site: TTGAAGTGGATCAT at -330 (score 4.8)
  fdhD (SO4503): Formate dehydrogenase chain D (EC 1.2.1.2)
  SO4502: Conserved hupothetical protein
Operon nrfA
  Site: TTGATCTAGCGCAA at -122 (score 5)
  nrfA (SO3980): Nitrite reductase, cytochrome c(552) (EC 1.7.2.2)
Operon coxB-coxA-coxZ-coxC
  Site: GTGATCTTGATCAA at -313 (score 4.9)
  coxB (SO4606): Cytochrome c oxidase, polypeptide II (EC 1.9.3.1)
  coxA (SO4607): Cytochrome c oxidase, polypeptide I (EC 1.9.3.1)
  coxZ (SO4608): Cytochrome c oxidase biogenesis protein, predicted copper delivery
  coxC (SO4609): Cytochrome c oxidase, polypeptide III (EC 1.9.3.1)
Operon cydA-cydB
  Site: TTGATTTGAATCAA at -338 (score 4.9)
  cydA (SO3286): Cytochrome d ubiquinol oxidase, subunit I (EC 1.10.3.-)
  cydB (SO3285): Cytochrome d ubiquinol oxidase, subunit II (EC 1.10.3.-)
Operon ompW
  Sites: TTGATGTAAATGAA at -293 (score 4.3); TTGATTTGGATCAA at -106 (score 5.2)
  ompW (SO1673): Outer membrane protein W precursor
Operon narQ-narP
  Site: TTGCGCTAGATCAA at -170 (score 4.9)
  narQ (SO3981): Nitrate/nitrite sensor protein NarQ (EC 2.7.3.-)
  narP (SO3982): Nitrate/nitrite response regulator protein NarP, LuxR family
Operon gltP
  Site: GTGACATAGATCAT at -171 (score 4)
  gltP (SO0922): Sodium/glutamate symport protein
Operon etfD
  Site: TTGATCAGGTTCAA at -198 (score 4.3)
  etfD (SO4453): Electron transfer flavoprotein-ubiquinone oxidoreductase (EC 1.5.5.1)
Operon bfr2-bfr1
  Site: TTGATTTAGATCAA at -43 (score 5.3)
  bfr2 (SO1111): Bacterioferritin
  bfr1 (SO1112): Bacterioferritin
Operon napD-napA-napG-napH-napB
  Site: TTGATCCCGATCGA at -146 (score 4.2)
  napD (SO0849): Periplasmic nitrate reductase component NapD
  napA (SO0848): Periplasmic nitrate reductase precursor (EC 1.7.99.4)
  napG (SO0847): Periplasmic nitrate reductase, ferredoxin-type protein NapG
  napH (SO0846): Polyferredoxin NapH (periplasmic nitrate reductase)
  napB (SO0845): Nitrate reductase cytochrome c550-type subunit
Operon ccoN-ccoO-ccoQ-ccoP-ccoH-ccoI-ccoS-ccoX-fnr
  Sites: TTGATCTAGATCAA at -212 (score 5.6); TTGACATGGCTCAA at -169 (score 4.2); TTGACATAGCTCAA at -106 (score 4.3)
  ccoN (SO2364): Cytochrome c oxidase, cbb3-type, subunit CcoN (EC 1.9.3.1)
  ccoO (SO2363): Cytochrome c oxidase, cbb3-type, subunit CcoO (EC 1.9.3.1)
  ccoQ (SO2362): Cytochrome c oxidase, cbb3-type, subunit CcoQ (EC 1.9.3.1)
  ccoP (SO2361): Cytochrome c oxidase, cbb3-type, subunit CcoP (EC 1.9.3.1)
  ccoH (SO2360): Cytochrome c oxidase, cbb3-type, biogenesis protein CcoH
  ccoI (SO2359): Cytochrome c oxidase, maturation protein CcoI; Copper-translocating P-type ATPase (EC 3.6.3.4)
  ccoS (SO2358): Cytochrome c oxidase, maturation protein CcoS, involved in heme b insertion
  ccoX (SO2357): Cytochrome c oxidase, cbb3-type, predicted component
  fnr (SO2356): Anaerobic metabolism transcriptional regulator Fnr, Fnr family
Operon hyaA-hyaB-hyaC-hyaD-hyaE-hyaF
  Site: TTGATATGCATCAA at -101 (score 4.8)
  hyaA (SO2099): Ni/Fe-hydrogenase, small chain precursor (EC 1.12.5.1)
  hyaB (SO2098): Ni/Fe-hydrogenase, large chain (EC 1.12.5.1)
  hyaC (SO2097): Ni/Fe hydrogenase, cytochrome b subunit (EC 1.12.5.1)
  hyaD (SO2096): Ni/Fe hydrogenase, maturation protease (EC 1.12.5.1)
  hyaE (SO2095): Ni/Fe hydrogenase, predicted component (EC 1.12.5.1)
  hyaF (SO2094): Ni/Fe hydrogenase, metallocenter assembly protein (EC 1.12.5.1)
Operon nrdD-nrdG
  Sites: TTGATTTTAAGCAT at -269 (score 4); ATGATCTGGATCAT at -121 (score 5.2)
  nrdD (SO2834): Ribonucleotide reductase of class III (anaerobic), large subunit (EC 1.17.4.2)
  nrdG (SO2833): Ribonucleotide reductase of class III (anaerobic), activating protein (EC 1.97.1.4)
Operon feoA-feoB
  Site: TTGATCTAGGTAAA at -87 (score 4.3)
  feoA (SO1783): Ferrous iron transport protein A
  feoB (SO1784): Ferrous iron transport protein B
Operon lldP-dld
  Site: ATGATCTAGATCAT at -176 (score 5.3)
  lldP (SO1522): L-lactate permease
  dld (SO1521): Predicted lactate dehydrogenase, Fe-S protein, FAD/FMN-containing
Operon SO0579
  Site: TTGATATAAATCAA at -145 (score 4.9)
  SO0579: Predicted serine/threonine protein kinase
Operon moaA-moaC-moaD-moaE-modA-modB-modC
  Site: TTGAACCTGATCAA at -185 (score 4.5)
  moaA (SO4452): Molybdenum cofactor biosynthesis protein MoaA
  moaC (SO4451): Molybdenum cofactor biosynthesis protein MoaC
  moaD (SO4450): Molybdenum cofactor biosynthesis protein D
  moaE (SO4449): Molybdenum cofactor biosynthesis protein MoaE
  modA (SO4448): Molybdenum ABC transporter, substrate-binding protein (TC 3.A.1.8.1)
  modB (SO4447): Molybdenum ABC transporter, permease protein (TC 3.A.1.8.1)
  modC (SO4446): Molybdenum ABC transporter, ATP-binding protein (TC 3.A.1.8.1)
Operon SO4504-SO4505-SO4506-SO4507-fdhX-fdhA1-fdhB1-fdhC1
  Site: ATGATCCACTTCAA at -126 (score 4.2)
  SO4504: Conserved hypothetical protein
  SO4505: Predicted formate dehydrogenase associated protein
  SO4506: Predicted iron-sulfur cluster-binding protein
  SO4507: Predicted formate dehydrogenase-specific chaperone
  fdhX (SO4508): Formate dehydrogenase subunit or accessory protein
  fdhA1 (SO4509): Formate dehydrogenase, major subunit (EC 1.2.1.2)
  fdhB1 (SO4510): Formate dehydrogenase, iron-sulfur subunit (EC 1.2.1.2)
  fdhC1 (SO4511): Formate dehydrogenase, gamma subunit
Operon uspE
  Site: TTGATCTAGAACAA at -72 (score 4.9)
  uspE (SO2355): Universal stress protein E
Operon aer
  Site: GTGAACTTAATCAA at -80 (score 4.2)
  aer (SO3404): Aerotaxis sensor receptor protein
